MNXR113716: dimethylallyl-diphosphate:paspalinine dimethylallyltransferase

Reaction: paspalinine (MNXM1100335) + dimethylallyl diphosphate (MNXM132) = aflatrem (MNXM1100336) + diphosphate (MNXM11)
Mass and charge balanced.
EC numbers: 2.5.1; 2.5.1.-

The same reaction in each source database:
- KEGG R10365 (dimethylallyl-diphosphate:paspalinine dimethylallyltransferase): Paspalinine + Dimethylallyl diphosphate <=> Aflatrem + Diphosphate
- MetaCyc RXN-15739: prenyl diphosphate + paspalinine => aflatrem + diphosphate
- ModelSEED rxn40184 (dimethylallyl-diphosphate:paspalinine dimethylallyltransferase): DMAPP + Paspalinine = PPi + H+ + Aflatrem
